Organism: Arabidopsis thaliana
Source: PlantGSEA

Genes (14):
- AT1G32280 (Bifunctional inhibitor/lipid-transfer protein/seed storage 2S albumin superfamily protein)
- AT3G07450 (Bifunctional inhibitor/lipid-transfer protein/seed storage 2S albumin superfamily protein)
- AT3G52130 (Bifunctional inhibitor/lipid-transfer protein/seed storage 2S albumin superfamily protein)
- AT4G30880 (Bifunctional inhibitor/lipid-transfer protein/seed storage 2S albumin superfamily protein)
- AT4G33550 (Bifunctional inhibitor/lipid-transfer protein/seed storage 2S albumin superfamily protein)
- AT5G07230 (Bifunctional inhibitor/lipid-transfer protein/seed storage 2S albumin superfamily protein)
- AT5G48490 (Bifunctional inhibitor/lipid-transfer protein/seed storage 2S albumin superfamily protein)
- AT5G52160 (Bifunctional inhibitor/lipid-transfer protein/seed storage 2S albumin superfamily protein)
- AT5G55410 (Bifunctional inhibitor/lipid-transfer protein/seed storage 2S albumin superfamily protein)
- AT5G55450 (Bifunctional inhibitor/lipid-transfer protein/seed storage 2S albumin superfamily protein)
- AT5G55460 (Bifunctional inhibitor/lipid-transfer protein/seed storage 2S albumin superfamily protein)
- AT5G56480 (Bifunctional inhibitor/lipid-transfer protein/seed storage 2S albumin superfamily protein)
- AT5G62080 (Bifunctional inhibitor/lipid-transfer protein/seed storage 2S albumin superfamily protein)
- DIR1 (Bifunctional inhibitor/lipid-transfer protein/seed storage 2S albumin superfamily protein)

Gene set: ACYL_LIPID_METABOLISM_FAMILY_LIPID_TRANSFER_PROTEIN_TYPE_3
Acyl Lipid Metabolism Family ,Lipid Transfer Protein type 3
Collection: other
